MYL1: pathway-derived functional interactions
Reactome functional interaction network. Organism: Homo sapiens.

- MYL1 acts on [catalysis, same complex, shared input] ACTN2, ACTN3, DES, DMD, MYBPC1, MYBPC2, MYBPC3, NEB, TCAP, TMOD1, TNNC1, TNNC2, TNNI1, TNNI2, TNNI3, TNNT1, TNNT2, TNNT3, TPM1, TPM2, TPM3, TPM4, TTN, VIM.
- MYL1 acts on and is acted on by [catalysis, same complex, shared input] MYH3, MYH6, MYH8.
- MYL1 acts on and is acted on by [catalysis, shared input] MYL2, MYL3, MYL4.